Curated chemical-gene interactions, Comparative Toxicogenomics Database
Organism: Rattus norvegicus

The compound results in decreased expression of mRNA:
- Amotl1, Bfar, C1qa, C1qb, C1qc, Cdv3, Clec4a3, Csf1r, Ctsl, Dysf, Eif3c, Emcn, Fcgr3a, Flt1, Gng11, Hsp90aa1, Icam2, Kdr, Lcp1, Mfhas1, Nedd4, Nqo1, Nrp1, Nus1, Pld4, Rab6a, Tek, Tmem204, Tollip, Txnrd1 (PMID 20521778)

The compound results in increased expression of mRNA:
- Amotl1, Bfar, C1qa, C1qb, C1qc, Cdv3, Clec4a3, Csf1r, Ctsl, Eif3c, Fcgr3a, Hsp90aa1, Icam2, Kdr, Lcp1, Mfhas1, Nedd4, Nqo1, Nrp1, Nus1, Pld4, Rab6a, Tmem204, Tollip, Txnrd1 (PMID 20521778)

The compound analog results in increased activity of protein:
- Ahr (PMID 26001051)

Effects on cell and tissue processes:
- the compound inhibits the reaction [Norepinephrine results in increased regulation of blood pressure], in Blood Vessels (PMID 6150720)
- the compound results in decreased regulation of blood pressure, in Blood Vessels (PMID 6150720)

Compound: Indoles (MeSH D007211)
